Data on one enzyme class from the literature (BRENDA) (part 3 of 11)
Reaction: ATP + sphinganine = ADP + sphinganine 1-phosphate
Inhibitors (-) in Homo sapiens: N,N-dimethylsphingosine (decreases MUC5AC expression up-regulated by IL-13 treatment and inhibits IL-13-induced ERK1/2 phosphorylation but neither p38 MAPK nor STAT6 phosphorylation) [Kono 2010]; (S)-FTY720 vinylphosphonate (uncompetitive with sphingosine and is a mixed inhibitor with respect to ATP) [Lim 2012]; 2-(4-hydroxyanilino)-4-(4-chlorophenyl)thiazole (i.e. SKi, or SKI-II. Mixed inhibitor of sphingosine and ATP binding. N-terminal 86 amino-acid isoform variant SK1b shows reduced sensitivity to proteasomal degradation induced by 2-(p-hydroxyanilino)-4-(p-chlorophenyl)thiazole in comparison to isoform SK1a) [Lim 2012]; FTY720 (i.e. fingolimod, competitive with sphingosine and uncompetitive with ATP) [Lim 2012]; (S)-FTY720 vinylphosphonate (uncompetitive, binds to a putative allosteric site in the enzyme contingent on formation of the enzyme-sphingosine complex. (S)-FTY720 vinylphosphonate binding to and stabilization of the allosteric site might enhance the autoinhibitory effect on the enzymic activity) [Lim 2011]; 2-(4-hydroxyanilino)-4-(4-chlorophenyl)thiazole (mixed type inhibition) [Lim 2011]; FTY720 (competitive) [Lim 2011]; enzyme is an oligomeric protein containing noncooperative catalytic sites, the allosteric site exerts an autoinhibition of the catalytic site [Lim 2011]; Melatonin (melatonin decreases enzymic activity in PC-3 cells during hypoxia. In addition, Melatonin inhibits the stability of hypoxia inducible factor 1alpha in a time- and concentration-dependent manner and suppresses AKT/glycogen synthase kinase-3beta signaling pathway) [Cho 2011]; (2S,3R,4E)-2-(dimethylamino)octadec-4-ene-1,3-diol (inhibits both isoforms SK1 and SK2. Treatment triples the levels of isoform SK1 mRNA, but only slightly increases isoform SK2 expression; inhibits both isoforms SK1 and SK2. Treatment triples the levels of isoform SK1 mRNA, but only slightly increases isoform SK2 expression) [Gao 2012]; 2-(4-hydroxyanilino)-4-(4-chlorophenyl)thiazole (inhibits both isoforms SK1 and SK2. Treatment increases mRNAs for both isoforms SK1 and SK2 by about 4fold; inhibits both isoforms SK1 and SK2. Treatment increases mRNAs for both isoforms SK1 and SK2 by about 4fold) [Gao 2012]; 5-(4-chlorophenyl)-N-(pyridin-4-ylmethyl)tricyclo[3.3.1.13,7]decane-2-carboxamide (selective inhibition of isoform SK2) [Gao 2012]; 5-(4-chlorophenyl)-N-[2-(3,4-dihydroxyphenyl)ethyl]tricyclo[3.3.1.13,7]decane-2-carboxamide (inhibits both isoforms SK1 and SK2; inhibits both isoforms SK1 and SK2) [Gao 2012]
Inhibitors (-) in Homo sapiens: N-(3-chloro-1,4-dioxo-1,4-dihydronaphthalen-2-yl)-N-cyclohexylacetamide (selective inhibition of isoform SK1) [Gao 2012]; (2S)-1-(4-dodecylbenzoyl)pyrrolidine-2-carboximidamide [Baek 2013]; (3R)-1-[2-(4-octylphenyl)ethyl]pyrrolidin-3-ol [Baek 2013]; (3S)-1-[2-(4-octylphenyl)ethyl]pyrrolidin-3-ol [Baek 2013]; (4-dodecylphenyl)(4-hydroxypiperidin-1-yl)methanone [Baek 2013]; (4-dodecylphenyl)[(2R)-2-(hydroxymethyl)pyrrolidin-1-yl]methanone [Baek 2013]; (4-dodecylphenyl)[(2S)-2-(hydroxymethyl)pyrrolidin-1-yl]methanone [Baek 2013]; (S)-1-(4-dodecylbenzoyl)pyrrolidine-2-carboximidamide [Baek 2013]; 1-(4-dodecylphenethyl)piperidin-4-amine [Baek 2013]; 1-(4-methylphenethyl)piperidin-4-amine [Baek 2013]; 1-(4-octylbenzyl)piperidin-4-ol [Baek 2013]; 1-(4-octylphenethyl)piperidin-4-amine [Baek 2013]; 1-(4-octylphenethyl)piperidin-4-ol (a selective inhibitor of isozyme SK1, structure-activity relationship profile) [Baek 2013]; 1-methyl-1-[2-[4-(4-octyl-1H-1,2,3-triazol-1-yl)phenyl]ethyl]piperidinium [Baek 2013]; 1-methyl-1-[2-[4-(4-pentyl-1H-1,2,3-triazol-1-yl)phenyl]ethyl]piperidinium [Baek 2013]; 1-methyl-2-[2-(4-octylphenyl)ethyl]pyridinium [Baek 2013]; 1-[2-(4-dodecylphenyl)ethyl]piperidin-4-ol [Baek 2013]; 1-[2-(4-hexylphenyl)ethyl]piperidin-4-ol [Baek 2013]; 1-[2-(4-octylphenyl)ethyl]piperidin-4-one [Baek 2013]; 1-[2-[4-(4-butyl-1H-1,2,3-triazol-1-yl)phenyl]ethyl]-1-methylpiperidinium [Baek 2013]; 1-[2-[4-(4-butyl-1H-1,2,3-triazol-1-yl)phenyl]ethyl]piperidin-4-ol [Baek 2013]; 1-[2-[4-(4-butyl-1H-1,2,3-triazol-1-yl)phenyl]ethyl]piperidine [Baek 2013]; 1-[2-[4-(4-octyl-1H-1,2,3-triazol-1-yl)phenyl]ethyl]piperidin-4-ol [Baek 2013]; 1-[2-[4-(4-octyl-1H-1,2,3-triazol-1-yl)phenyl]ethyl]piperidine [Baek 2013]; 1-[2-[4-(4-pentyl-1H-1,2,3-triazol-1-yl)phenyl]ethyl]piperidin-4-ol [Baek 2013]; 1-[2-[4-(4-pentyl-1H-1,2,3-triazol-1-yl)phenyl]ethyl]piperidine [Baek 2013]; 1-[3-(4-octylphenyl)propyl]piperidin-4-ol [Baek 2013]; 1-[4-(4-octylphenyl)butyl]piperidin-4-ol [Baek 2013]; 2-(hydroxymethyl)-1-[2-[4-([4-[4-(trifluoromethyl)phenyl]-1,3-thiazol-2-yl]amino)phenyl]ethyl]piperidin-4-ol [Baek 2013]; 2-[2-(4-octylphenyl)ethyl]pyridine [Baek 2013]; 2-[4-(4-octyl-1H-1,2,3-triazol-1-yl)phenyl]ethanol [Baek 2013]; 3-[4-(4-octylphenyl)-1H-1,2,3-triazol-1-yl]pyridine [Baek 2013]; 4-(4-(4-chloro-phenyl)thiazol-2-ylamino)phenol [Baek 2013, Patwardhan 2015]; 4-(4-octyl-1H-1,2,3-triazol-1-yl)phenol [Baek 2013]; 4-azido-1-(4-methylphenethyl)piperidine [Baek 2013]
Inhibitors (-) in Homo sapiens: 4-azido-1-(4-octylphenethyl)piperidine [Baek 2013]; 4-fluoro-1-[2-(4-octylphenyl)ethyl]piperidine [Baek 2013]; 4-methoxy-1-[2-(4-octylphenyl)ethyl]piperidine [Baek 2013]; 4-octyl-N-(pyridin-4-ylmethyl)benzamide [Baek 2013]; ABC294640 [Baek 2013, Patwardhan 2015]; BML-258 (74.5% inhibition at 0.05 mM) [Baek 2013]; FTY-720 [Baek 2013]; design, synthesis, and evaluation of the potency of isoform-selective inhibitors of sphingosine kinases 1 and 2 using SK1 inhibitor RB-005 as lead compound, structure-activity relationships and molecular modeling of sphingosine kinase inhibitors, overview. No or poor inhibition by 1-[2-(4-hexylphenyl)ethyl]piperidin-4-ol, 1-(4-methylphenethyl)piperidin-4-amine, 1-[2-[4-(4-butyl-1H-1,2,3-triazol-1-yl)phenyl]ethyl]-1-methylpiperidinium, and 1-methyl-1-[2-[4-(4-pentyl-1H-1,2,3-triazol-1-yl)phenyl]ethyl]piperidinium, while potential inhibitors (4-hydroxypiperidin-1-yl)(4-octylphenyl)methanone, 4-octyl-N-(pyridin-4-ylmethyl)benzamide, N-(4-hydroxyphenyl)-4-octylbenzamide, 4-(4-octyl-1H-1,2,3-triazol-1-yl)phenol, and 2-[4-(4-octyl-1H-1,2,3-triazol-1-yl)phenyl]ethanol are slightly activating; design, synthesis, and evaluation of the potency of isoform-selective inhibitors of sphingosine kinases 1 and 2 using SK1 inhibitor RB-005 as lead compound, structure-activity relationships and molecular modeling of sphingosine kinase inhibitors, overview. No or poor inhibition by 1-(4-methylphenethyl)piperidin-4-amine, 1-(4-octylphenethyl)piperidin-4-amine, 1-[2-[4-(4-pentyl-1H-1,2,3-triazol-1-yl)phenyl]ethyl]piperidin-4-ol, and 1-[2-[4-(4-octyl-1H-1,2,3-triazol-1-yl)phenyl]ethyl]piperidin-4-ol, while potential inhibitors 1-[2-(4-hexylphenyl)ethyl]piperidin-4-ol, 1-[2-(4-hexylphenyl)ethyl]piperidin-4-ol, [(2S)-1-[2-(4-octylphenyl)ethyl]pyrrolidin-2-yl]methanol, and (4-hydroxypiperidin-1-yl)(4-octylphenyl)methanone are slightly activating [Baek 2013]; N-(4-hydroxyphenyl)-4-octylbenzamide [Baek 2013]; N-cyclohexyl-N-(3-hydroxy-1,4-dioxo-1,4-dihydronaphthalen-2-yl)acetamide [Baek 2013]; N-[4-(2-hydroxyethyl)phenyl]-4-octylbenzamide [Baek 2013]; PF-543 [Baek 2013, Patwardhan 2015, Congdon 2016, Bayraktar 2017, Sibley 2020]; SLR080811 [Baek 2013, Patwardhan 2015, Sibley 2020]; [(2R)-1-[2-(4-dodecylphenyl)ethyl]pyrrolidin-2-yl]methanol [Baek 2013]; [(2R)-1-[2-(4-methylphenyl)ethyl]pyrrolidin-2-yl]methanol [Baek 2013]; [(2R)-1-[2-(4-octylphenyl)ethyl]pyrrolidin-2-yl]methanol [Baek 2013]; [(2S)-1-[2-(4-dodecylphenyl)ethyl]pyrrolidin-2-yl]methanol [Baek 2013]
Inhibitors (-) in Homo sapiens: [(2S)-1-[2-(4-octylphenyl)ethyl]pyrrolidin-2-yl]methanol [Baek 2013]; (R)-2-(3-(4-octylphenyl)-1,2,4-oxadiazol-5-yl)pyrrolidine-1-carboximidamide [Patwardhan 2015]; (R)-amino(2-((4-decylphenyl)carbamoyl)pyrrolidin-1-yl)-methaniminium 2,2,2-trifluoroacetate [Patwardhan 2015]; (R)-amino(3-(3-(4-octylphenyl)-1,2,4-oxadiazol-5-yl)-pyrrolidin-1-yl)methaniminium [Patwardhan 2015]; (R)-FTY720-OMe [Patwardhan 2015, Congdon 2016]; (S)-1-(1-(3-(4-octylphenyl)-1,2,4-oxadiazol-5-yl)ethyl)-guanidine [Patwardhan 2015]; (S)-1-(2-methyl-1-(3-(4-octylphenyl)-1,2,4-oxadiazol-5-yl)-propyl)guanidine [Patwardhan 2015]; (S)-2-(3-(4-octylphenyl)-1,2,4-oxadiazol-5-yl)azetidine-1-carboximidamide [Patwardhan 2015]; (S)-2-(3-(4-octylphenyl)-1,2,4-oxadiazol-5-yl)pyrrolidine-1-carboximidamide [Patwardhan 2015]; (S)-2-(5-(4-octylphenyl)-1,3,4-oxadiazol-2-yl)pyrrolidin-1-ium 2,2,2-trifluoroacetate [Patwardhan 2015]; (S)-amino((2-hydroxy-1-(3-(4-octylphenyl)-1,2,4-oxadiazol-5-yl)ethyl)amino)methaniminium [Patwardhan 2015]; (S)-amino(2-((3-(4-octylphenyl)-1,2,4-oxadiazol-5-yl)-methyl)pyrrolidin-1-yl)methaniminium chloride [Patwardhan 2015]; (S)-amino(2-((4-decylphenyl)carbamoyl)pyrrolidin-1-yl)-methaniminium 2,2,2-trifluoroacetate [Patwardhan 2015]; (S)-amino(2-((4-octylbenzamido)methyl)pyrrolidin-1-yl)-methaniminium 2,2,2-trifluoroacetate [Patwardhan 2015]; (S)-amino(2-((4-octylbenzyl)carbamoyl)pyrrolidin-1-yl)-methaniminium 2,2,2-trifluoroacetate [Patwardhan 2015]; (S)-amino(2-(2-(3-(4-octylphenyl)-1,2,4-oxadiazol-5-yl)-ethyl)pyrrolidin-1-yl)methaniminium [Patwardhan 2015]; (S)-amino(2-(2-(3-(4-octylphenyl)-1,2,4-oxadiazol-5-yl)-ethyl)pyrrolidin-1-yl)methaniminium chloride [Patwardhan 2015]; (S)-amino(2-(3-(4-octylphenyl)-1,2,4-oxadiazol-5-yl)-2,5-di-hydro-1H-pyrrol-1-yl)methaniminium 2,2,2-trifluoroacetate [Patwardhan 2015]; (S)-amino(2-(3-(4-octylphenyl)-1,2,4-oxadiazol-5-yl)-piperidin-1-yl)methaniminium [Patwardhan 2015]; (S)-amino(2-(5-(4-octylphenyl)-1,2,4-oxadiazol-3-yl)-pyrrolidin-1-yl)methaniminium [Patwardhan 2015]; 1-((3-(4-octylphenyl)-1,2,4-oxadiazol-5-yl)methyl)guanidine [Patwardhan 2015]; 1-(1-(3-(4-octylphenyl)-1,2,4-oxadiazol-5-yl)cyclopropyl)-guanidine [Patwardhan 2015]; 1-methyl-1-((3-(4-octylphenyl)-1,2,4-oxadiazol-5-yl)methyl)-guanidine [Patwardhan 2015]; 2-(hydroxymethyl)-1-[2-[4-([4-[4-(trifluoromethyl)phenyl]-1,3-thiazol-2-yl]amino)phenyl]ethyl]piperidin-4-ol (a dual SphK1/2 inhibitor; a dual SphK1/2 inhibitor) [Patwardhan 2015]; amino((1S,3S)-3-hydroxy-2-(3-(4-octylphenyl)-1,2,4-oxadiazol-5-yl)pyrrolidin-1-yl)methaniminium [Patwardhan 2015]
Inhibitors (-) in Homo sapiens: amino((1S,4S)-4-hydroxy-2-(3-(4-octylphenyl)-1,2,4-oxadiazol-5-yl)pyrrolidin-1-yl)methaniminium [Patwardhan 2015]; amino((2S,4R)-4-hydroxy-2-(3-(4-octylphenyl)-1,2,4-oxadiazol-5-yl)pyrrolidin-1-yl)methaniminium [Patwardhan 2015]; amino(3-(3-(4-octylphenyl)-1,2,4-oxadiazol-5-yl)azetidin-1-yl)methaniminium [Patwardhan 2015]; compound 51 [Patwardhan 2015]; dimethylsphingosine [Patwardhan 2015]; structure-activity relationship studies and in vivo activity of guanidine-based sphingosine kinase inhibitors, SphK1- and SphK2-selective inhibitors, discovery of selective, nanomolar inhibitors, chemical synthesis, overview; structure-activity relationship studies and in vivo activity of guanidine-based sphingosine kinase inhibitors, SphK1- and SphK2-selective inhibitors, discovery of selective, nanomolar inhibitors, chemical synthesis, overview [Patwardhan 2015]; SKI-II [Patwardhan 2015, Vettorazzi 2020, Bayraktar 2017]; VPC96091 [Patwardhan 2015]; SKI-II (highly selective and non ATP-competitive, enzyme binding structure, overview) [Wang 2013]; (2R,4S)-2-(hydroxymethyl)-1-[2-[4-([4-[4-(trifluoromethyl)phenyl]-1,3-thiazol-2-yl]amino)phenyl]ethyl]piperidin-4-ol [Congdon 2016]; (2S)-2-(3-[6-[(3-bromophenyl)methoxy]naphthalen-2-yl]-1,2,4-oxadiazol-5-yl)pyrrolidine-1-carboximidamide (isoform SphK2 shows 35% residual activity at 0.001 mM) [Congdon 2016]; (2S)-2-(3-[6-[(3-chlorophenyl)methoxy]naphthalen-2-yl]-1,2,4-oxadiazol-5-yl)pyrrolidine-1-carboximidamide (isoform SphK2 shows 46% residual activity at 0.001 mM) [Congdon 2016]; (2S)-2-(3-[6-[(4-bromophenyl)methoxy]naphthalen-2-yl]-1,2,4-oxadiazol-5-yl)pyrrolidine-1-carboximidamide (isoform SphK2 shows 49% residual activity at 0.001 mM) [Congdon 2016]; (2S)-2-(3-[6-[(4-chlorophenyl)methoxy]naphthalen-2-yl]-1,2,4-oxadiazol-5-yl)pyrrolidine-1-carboximidamide (isoform SphK2 shows 56% residual activity at 0.001 mM) [Congdon 2016]; (2S)-2-(3-[6-[(4-cyanophenyl)methoxy]naphthalen-2-yl]-1,2,4-oxadiazol-5-yl)pyrrolidine-1-carboximidamide (isoform SphK2 shows 43% residual activity at 0.001 mM) [Congdon 2016]; (2S)-2-(3-[6-[(4-methylphenyl)methoxy]naphthalen-2-yl]-1,2,4-oxadiazol-5-yl)pyrrolidine-1-carboximidamide (isoform SphK2 shows 94% residual activity at 0.001 mM) [Congdon 2016]; (2S)-2-(3-[6-[([1,1'-biphenyl]-4-yl)methoxy]naphthalen-2-yl]-1,2,4-oxadiazol-5-yl)pyrrolidine-1-carboximidamide (isoform SphK2 shows 51% residual activity at 0.001 mM) [Congdon 2016]; (2S)-2-(3-[6-[2-([1,1'-biphenyl]-4-yl)-2-oxoethoxy]naphthalen-2-yl]-1,2,4-oxadiazol-5-yl)pyrrolidine-1-carboximidamide (isoform SphK2 shows 77% residual activity at 0.001 mM) [Congdon 2016]
Inhibitors (-) in Homo sapiens: (2S)-2-[3-(6-butoxynaphthalen-2-yl)-1,2,4-oxadiazol-5-yl]pyrrolidine-1-carboximidamide (isoform SphK2 shows 69% residual activity at 0.001 mM) [Congdon 2016]; (2S)-2-[3-(6-[2-oxo-2-[4-(trifluoromethyl)phenyl]ethoxy]naphthalen-2-yl)-1,2,4-oxadiazol-5-yl]pyrrolidine-1-carboximidamide (isoform SphK2 shows 65% residual activity at 0.001 mM) [Congdon 2016]; (2S)-2-[3-(6-[2-[2-(trifluoromethyl)phenyl]ethoxy]naphthalen-2-yl)-1,2,4-oxadiazol-5-yl]pyrrolidine-1-carboximidamide (isoform SphK2 shows 47% residual activity at 0.001 mM) [Congdon 2016]; (2S)-2-[3-(6-[2-[3-(trifluoromethyl)phenyl]ethoxy]naphthalen-2-yl)-1,2,4-oxadiazol-5-yl]pyrrolidine-1-carboximidamide (isoform SphK2 shows 34% residual activity at 0.001 mM) [Congdon 2016]; (2S)-2-[3-(6-[2-[4-(trifluoromethyl)phenyl]ethoxy]naphthalen-2-yl)-1,2,4-oxadiazol-5-yl]pyrrolidine-1-carboximidamide (isoform SphK2 shows 30% residual activity at 0.001 mM) [Congdon 2016]; (2S)-2-[3-(6-[[3-(trifluoromethyl)phenyl]methoxy]naphthalen-2-yl)-1,2,4-oxadiazol-5-yl]pyrrolidine-1-carboximidamide (isoform isoform SphK2 shows 81% residual activity at 0.001 mM) [Congdon 2016]; (2S)-2-[3-(6-[[4-(trifluoromethyl)phenyl]methoxy]naphthalen-2-yl)-1,2,4-oxadiazol-5-yl]pyrrolidine-1-carboximidamide (SLC5091592, isoform SphK2 shows 42% residual activity at 0.001 mM) [Congdon 2016]; (2S)-2-[3-[6-(2-methoxyethoxy)naphthalen-2-yl]-1,2,4-oxadiazol-5-yl]pyrrolidine-1-carboximidamide (isoform SphK2 shows 87% residual activity at 0.001 mM) [Congdon 2016]; (2S)-2-[3-[6-(2-methylpropoxy)naphthalen-2-yl]-1,2,4-oxadiazol-5-yl]pyrrolidine-1-carboximidamide (isoform SphK2 shows 74% residual activity at 0.001 mM) [Congdon 2016]; (2S)-2-[3-[6-(benzyloxy)naphthalen-2-yl]-1,2,4-oxadiazol-5-yl]pyrrolidine-1-carboximidamide (isoform SphK2 shows 97% residual activity at 0.001 mM) [Congdon 2016]; (2S)-2-[3-[6-(cyclopentylmethoxy)naphthalen-2-yl]-1,2,4-oxadiazol-5-yl]pyrrolidine-1-carboximidamide (isoform SphK2 shows 57% residual activity at 0.001 mM) [Congdon 2016]; (2S)-2-[3-[6-(heptyloxy)naphthalen-2-yl]-1,2,4-oxadiazol-5-yl]pyrrolidine-1-carboximidamide (isoform SphK2 shows 83% residual activity at 0.001 mM) [Congdon 2016]; (2S)-2-[3-[6-(hexyloxy)naphthalen-2-yl]-1,2,4-oxadiazol-5-yl]pyrrolidine-1-carboximidamide (SLC5011416, isoform SphK2 shows 64% residual activity at 0.001 mM; SLC5091592, isoform SphK2 shows 42% residual activity at 0.001 mM) [Congdon 2016]; (2S)-2-[3-[6-(pentyloxy)naphthalen-2-yl]-1,2,4-oxadiazol-5-yl]pyrrolidine-1-carboximidamide (SLC5081308, isoform SphK2 shows 51% residual activity at 0.001 mM) [Congdon 2016]
Inhibitors (-) in Homo sapiens: (2S,3S)-3-hydroxy-2-[3-[6-(2-methylpropoxy)naphthalen-2-yl]-1,2,4-oxadiazol-5-yl]pyrrolidine-1-carboximidamide (SLC5121314, isoform SphK2 shows 53% residual activity at 0.001 mM) [Congdon 2016]; (2S,3S)-3-hydroxy-2-[3-[6-(pentyloxy)naphthalen-2-yl]-1,2,4-oxadiazol-5-yl]pyrrolidine-1-carboximidamide (SLC5111312, isoform SphK2 shows 46% residual activity at 0.001 mM) [Congdon 2016]; (5Z)-3-(2-aminoethyl)-5-[3-(4-butoxyphenyl)propylidene]-1,3-thiazolidine-2,4-dione (specific inhibitor for isoform SphK2) [Congdon 2016]; 6-[5-[(2S)-1-carbamimidoylpyrrolidin-2-yl]-1,2,4-oxadiazol-3-yl]naphthalen-2-yl 4-methylbenzene-1-sulfonate (isoform SphK2 shows 89% residual activity at 0.001 mM) [Congdon 2016]; ABC294640 (selective isoform SphK2 inhibitor) [Congdon 2016]; Amgen 82 [Congdon 2016, Worrell 2019]; K145 (i.e. (5E)-3-(2-aminoethyl)-5-[3-(4-butoxyphenyl)propylidene]-1,3-thiazolidine-2,4-dione) [Congdon 2016]; SLR080811 (isoform SphK2 shows 61% residual activity at 0.01 mM) [Congdon 2016]; (2S)-1-(3-dodecylbenzoyl)pyrrolidine-2-carboximidamide [Houck 2016]; (2S)-1-(4-[4-[3-(2-cyclohexylethyl)phenyl]-1,3-oxazol-2-yl]benzoyl)pyrrolidine-2-carboximidamide [Houck 2016]; (2S)-1-[3-[7-(cyclohexylmethoxy)heptyl]benzoyl]pyrrolidine-2-carboximidamide [Houck 2016]; 1-carbamimidoyl-N-(3-dodecylphenyl)cyclopropane-1-carboxamide [Houck 2016]; 1-[3-(3-decylphenyl)-1,2,4-oxadiazol-5-yl]cyclopropane-1-carboximidamide [Houck 2016]; 1-[3-(3-dodecylphenyl)-1,2,4-oxadiazol-5-yl]cyclopropane-1-carboximidamide [Houck 2016]; 1-[3-(3-tridecylphenyl)-1,2,4-oxadiazol-5-yl]cyclopropane-1-carboximidamide [Houck 2016]; 1-[3-(3-undecylphenyl)-1,2,4-oxadiazol-5-yl]cyclopropane-1-carboximidamide [Houck 2016]; 1-[3-(4-decylphenyl)-1,2,4-oxadiazol-5-yl]cyclopropane-1-carboximidamide [Houck 2016]; 1-[3-(4-dodecylphenyl)-1,2,4-oxadiazol-5-yl]cyclopropane-1-carboximidamide [Houck 2016]; 1-[3-(4-tridecylphenyl)-1,2,4-oxadiazol-5-yl]cyclopropane-1-carboximidamide [Houck 2016]; 1-[3-(4-undecylphenyl)-1,2,4-oxadiazol-5-yl]cyclopropane-1-carboximidamide [Houck 2016]; 1-[5-(3-dodecylphenyl)-1,2,4-oxadiazol-3-yl]cyclopropane-1-carboximidamide [Houck 2016]; 1-[5-(3-dodecylphenyl)-1,3,4-oxadiazol-2-yl]cyclopropane-1-carboximidamide [Houck 2016]; 1-[5-(4-dodecylphenyl)-1,2,4-oxadiazol-3-yl]cyclopropane-1-carboximidamide [Houck 2016]; 1-[5-(4-dodecylphenyl)-1,3,4-oxadiazol-2-yl]cyclopropane-1-carboximidamide [Houck 2016]; N-(1-carbamimidoylcyclopropyl)-3-dodecylbenzamide [Houck 2016]
Inhibitors (-) in Homo sapiens: N-(1-carbamimidoylcyclopropyl)-4-dodecylbenzamide [Houck 2016]; N-[(2S)-1-amino-1-iminopropan-2-yl]-3-octylbenzamide [Houck 2016]; VPC94075 [Houck 2016]; (3S)-1-([4-[(5,5,8,8-tetramethyl-5,6,7,8-tetrahydronaphthalen-2-yl)methyl]phenyl]methyl)pyrrolidin-3-ol [Kashem 2016]; (3S)-N-[(1S)-1-[4-[5-(2-cyclohexylethyl)-1,2,4-oxadiazol-3-yl]phenyl]propyl]-3-hydroxy-L-prolinamide [Kashem 2016]; 1-[[4-(4-tert-butylphenoxy)-3-fluorophenyl]methyl]pyrrolidin-3-ol [Kashem 2016]; PF-543 (potent, selective, sphingosine-competitive isoform SphK1 inhibitor) [Kashem 2016]; (E)-3-(3-(4-((4-(4-chlorophenyl)pyrimidin-2-yl)amino)phenyl)-3-oxoprop-1-en-1-yl)-6-methoxyquinolin-2(1H)-one [Vettorazzi 2020]; (E)-6,7-dimethoxy-3-(3-(4-((4-(naphthalen-2-yl)pyrimidin-2-yl)amino)phenyl)-3-oxoprop-1-en-1-yl)quinolin-2(1H)-one [Vettorazzi 2020]; (E)-6-methoxy-3-(3-(4-((4-(naphthalen-2-yl)pyrimidin-2-yl)amino)phenyl)-3-oxoprop-1-en-1-yl)quinolin-2(1H)-one [Vettorazzi 2020]; 3-(((4-((4-(4-chlorophenyl)pyrimidin-2-yl)amino)phenyl)amino)methyl)-6,7-dimethoxyquinolin-2(1H)-one [Vettorazzi 2020]; 3-((4-(4-chlorophenyl)pyrimidin-2-yl)-1-yl)oxymethyl)quinolin-2(1H)-one [Vettorazzi 2020]; 4-((4-(4-chlorophenyl)pyrimidin-2-yl)amino)phenol [Vettorazzi 2020]; 6,7-dihydroxy-3-(((4-((4-(naphthalene-2-yl)pyrimidin-2-yl)amino)phenyl)amino)methyl)quinolin-2(1H)-one [Vettorazzi 2020]; 6,7-dimethoxy-3-(((4-((4-(naphthalen-2-yl)pyrimidin-2-yl)amino)phenyl)amino)methyl)quinolin-2(1H)-one [Vettorazzi 2020]; 6-methoxy-3-(((4-((4-(naphthalen-2-yl)pyrimidin-2-yl)amino)phenyl)amino)methyl)quinolin-2(1H)-one [Vettorazzi 2020]; PF-543 (potent inhibitor of isoform SphK1) [Vettorazzi 2020]; (1S)-1-(2-fluorophenyl)-1,2,3,4-tetrahydroisoquinoline-6,7-diol (i.e. ZINC19691372) [Bayraktar 2017]; (1S,3R)-1-(3,4-dihydroxyphenyl)-2,3,4,9-tetrahydro-1H-b-carboline-3-carboxylic acid (i.e. ZINC00095976) [Bayraktar 2017]; (2R)-1-[5-methoxy-2-([[2-(methylsulfanyl)ethyl]amino]methyl)phenoxy]-3-(4-methylpiperazin-1-yl)propan-2-ol (i.e. ZINC20254629) [Bayraktar 2017]; (2S)-1-(1,3-benzodioxol-5-yloxy)-3-[benzyl(2-hydroxyethyl)amino]propan-2-ol (i.e. ZINC03253280) [Bayraktar 2017]; (2S)-1-(azepan-1-yl)-3-(1,3-benzodioxol-5-yloxy)propan-2-ol (i.e. ZINC02686881) [Bayraktar 2017]; (2S)-2-[(pyridin-4-ylmethyl)amino]butan-1-ol (i.e. ZINC05823226) [Bayraktar 2017]; (2S)-2-[[(2R)-3-(9H-carbazol-9-yl)-2-hydroxypropyl]amino]butanedioic acid (i.e. ZINC02707482) [Bayraktar 2017]; (3aR,4S,6R,6aR)-6-(6-amino-9H-purin-9-yl)-2,2-dimethyltetrahydrofuro[3,4-d][1,3]dioxole-4-carboxylic acid (i.e. ZINC05033974) [Bayraktar 2017]
Inhibitors (-) in Homo sapiens: (3R,4R,5S)-2-(6-amino-9H-purin-9-yl)-5-methyltetrahydrofuran-3,4-diol (i.e. ZINC17005625) [Bayraktar 2017]; (4R)-4-(4-hydroxy-3-methoxyphenyl)-7-methoxy-1,2,3,4-tetrahydroisoquinolin-6-ol (i.e. ZINC01719191) [Bayraktar 2017]; (4R)-N4-(6-methoxyquinolin-8-yl)pentane-1,4-diamine (i.e. ZINC01530863) [Bayraktar 2017]; (S)-FTY720 regioisomer [Bayraktar 2017]; (S)-FTY720 vinylphosphonate [Bayraktar 2017]; 2-(4-hydroxy-6-oxo-1,6-dihydropyrimidin-2-yl)-N-(prop-2-en-1-yl)hydrazinecarbothioamide (i.e. ZINC12651592) [Bayraktar 2017]; 2-(4-hydroxy-6-oxo-1,6-dihydropyrimidin-2-yl)-N-phenylhydrazinecarbothioamide (i.e. ZINC19419587) [Bayraktar 2017]; 2-[(1R)-1-amino-2-methylpropyl]-6-hydroxypyrimidin-4(3H)-one (i.e. ZINC82450359) [Bayraktar 2017]; 2-[(1S)-1,2-diaminoethyl]-5-(diethylamino)phenol (i.e. ZINC72201085) [Bayraktar 2017]; 2-[(2S)-2-aminobutan-2-yl]-6-hydroxypyrimidin-4(3H)-one (i.e. ZINC82450459) [Bayraktar 2017]; 2-[(2S)-4-[(2-aminopyrimidin-5-yl)methyl]-1-[(2-methylphenyl)methyl]piperazin-2-yl]ethan-1-ol (i.e. ZINC19759036) [Bayraktar 2017]; 4-[5-[(1S)-6-hydroperoxy-2,3,4,9-tetrahydro-1H-pyrido[3,4-b]indol-1-yl]-6-hydroxy-2,4-dioxo-3,4-dihydropyrimidin-1(2H)-yl]benzoic acid (i.e. ZINC16995081) [Bayraktar 2017]; 5-([(3S)-3-(2-hydroxyethyl)-4-[(6-methylpyridin-2-yl)methyl]piperazin-1-yl]methyl)-2-methoxyphenol (i.e. ZINC19792941) [Bayraktar 2017]; 5-[[2-(3-methylphenyl)hydrazinyl]methylidene]-2-thioxodihydropyrimidine-4,6(1H,5H)-dione (i.e. ZINC00221579) [Bayraktar 2017]; 6-hydroxy-5-[2-[(4-hydroxy-2-methyl-6-oxo-1,6-dihydropyrimidin-5-yl)methyl]pentyl]-2-methylpyrimidin-4(3H)-one (i.e. ZINC18996465) [Bayraktar 2017]; 7-(6-amino-9H-purin-9-yl)heptanoic acid (i.e. ZINC01569549) [Bayraktar 2017]; Amgen-82 [Bayraktar 2017]; Bodipy-sphingosine conjugate [Bayraktar 2017]; D,L-threo-dihydrosphingosine [Bayraktar 2017]; Genzyme-51 [Bayraktar 2017]; N,N-dimethyl sphingosine [Bayraktar 2017]; (2S)-2-([3-[4-([4-[3-(trifluoromethyl)phenyl]-1,3-thiazol-2-yl]amino)phenyl]-1,2,4-oxadiazol-5-yl]methyl)pyrrolidine-1-carboximidamide (potent and selective isoform SphK2 inhibitor) [Tangadanchu 2020]; (2S)-2-[3-[3-(trifluoromethyl)-4-[[4-(trifluoromethyl)phenyl]methoxy]phenyl]-1,2,4-oxadiazol-5-yl]pyrrolidine-1-carboximidamide (potent and selective isoform SphK2 inhibitor) [Tangadanchu 2020]; (5Z)-3-(2-aminoethyl)-5-[3-(4-butoxyphenyl)propylidene]-1,3-thiazolidine-2,4-dione (potent and selective isoform SphK2 inhibitor) [Tangadanchu 2020]; (R)-FTY720-OMe (potent and selective isoform SphK2 inhibitor) [Tangadanchu 2020]
Inhibitors (-) in Homo sapiens: (S)-2-((3-(4-((4-(1-methyl-1H-pyrazol-4-yl)-1H-1,2,3-triazol-1-yl)methyl)phenyl)-1,2,4-oxadiazol-5-yl)methyl)pyrrolidine-1-carboximidamide [Tangadanchu 2020]; (S)-2-((3-(4-((4-(4-(trifluoromethyl)phenyl)-1H-1,2,3-triazol-1-yl)methyl)phenyl)-1,2,4-oxadiazol-5-yl)methyl)-pyrrolidine-1-carboximidamide [Tangadanchu 2020]; (S)-2-((3-(4-((4-(4-(trifluoromethyl)phenyl)-1H-1,2,3-triazol-1-yl)methyl)phenyl)-1,2,4-oxadiazol-5-yl)pyrrolidine-1-carboximidamide [Tangadanchu 2020]; (S)-2-((3-(4-((4-(4-fluorophenyl)-1H-1,2,3-triazol-1-yl)methyl)phenyl)-1,2,4-oxadiazol-5-yl)-pyrrolidine-1-carboximidamide [Tangadanchu 2020]; (S)-2-((3-(4-((4-(4-methoxyphenyl)-1H-1,2,3-triazol-1-yl)methyl)phenyl)-1,2,4-oxadiazol-5-yl)-pyrrolidine-1-carboximidamide [Tangadanchu 2020]; (S)-2-((3-(4-((4-(4-methoxyphenyl)-1H-1,2,3-triazol-1-yl)methyl)phenyl)-1,2,4-oxadiazol-5-yl)methyl)pyrrolidine-1-carboximidamide [Tangadanchu 2020]; (S)-2-((3-(4-((4-(pyridin-2-yl)-1H-1,2,3-triazol-1-yl)methyl)phenyl)-1,2,4-oxadiazol-5-yl)methyl)pyrrolidine-1-carboximidamide [Tangadanchu 2020]; (S)-2-((3-(4-((4-(thiophen-2-yl)-1H-1,2,3-triazol-1-yl)methyl)phenyl)-1,2,4-oxadiazol-5-yl)-pyrrolidine-1-carboximidamide [Tangadanchu 2020]; (S)-2-((3-(4-((4-butyl-1H-1,2,3-triazol-1-yl)methyl)phenyl)-1,2,4-oxadiazol-5-yl)methyl)pyrrolidine-1-carboximidamide [Tangadanchu 2020]; (S)-2-((3-(4-((4-butyl-1H-1,2,3-triazol-1-yl)methyl)phenyl)-1,2,4-oxadiazol-5-yl)pyrrolidine-1-carboximidamide [Tangadanchu 2020]; (S)-2-((3-(4-((4-cyclopropyl-1H-1,2,3-triazol-1-yl)methyl)phenyl)-1,2,4-oxadiazol-5-yl)methyl)pyrrolidine-1-carboximidamide [Tangadanchu 2020]; (S)-2-((3-(4-((4-cyclopropyl-1H-1,2,3-triazol-1-yl)methyl)phenyl)-1,2,4-oxadiazol-5-yl)pyrrolidine-1-carboximidamide [Tangadanchu 2020]; (S)-2-((3-(4-((4-phenyl-1H-1,2,3-triazol-1-yl)methyl)phenyl)-1,2,4-oxadiazol-5-yl)pyrrolidine-1-carboximidamide [Tangadanchu 2020]; (S)-2-((3-(4-((4-phenyl-1H-1,2,3-triazol-1-yl)methyl)phenyl)-1,2,4-oxadiazol-5yl)methyl)pyrrolidine-1-carboximidamide [Tangadanchu 2020]; (S)-2-(3-(4-((4-(pyridin-2-yl)-1H-1,2,3-triazol-1-yl)methyl)phenyl)-1,2,4-oxadiazol-5-yl)pyrrolidine-1-carboximidamide [Tangadanchu 2020]; 1-(3-(4-((4-(1-methyl-1H-pyrazol-5-yl)-1H-1,2,3-triazol-1-yl)methyl)phenyl)-1,2,4-oxadiazol-5-yl)cyclopropanecarboximidamide [Tangadanchu 2020]; 1-(3-(4-((4-cyclopropyl-1H-1,2,3-triazol-1-yl)methyl)phenyl)-1,2,4-oxadiazol-5-yl)cyclopropanecarboximidamide [Tangadanchu 2020]; 1-(3-(4-((4-phenyl-1H-1,2,3-triazol-1-yl)methyl)phenyl)-1,2,4-oxadiazol-5-yl)cyclopropanecarboximidamide [Tangadanchu 2020]
Inhibitors (-) in Homo sapiens: ABC294640 (potent and selective isoform SphK2 inhibitor) [Tangadanchu 2020]; Amgen 23 (potent and selective isoform SphK1 inhibitor) [Tangadanchu 2020]; CB5468139 (potent and selective isoform SphK1 inhibitor) [Tangadanchu 2020]; K145 (i.e. (5E)-3-(2-aminoethyl)-5-[3-(4-butoxyphenyl)propylidene]-1,3-thiazolidine-2,4-dione, potent and selective isoform SphK2 inhibitor) [Tangadanchu 2020]; MP-A08 [Tangadanchu 2020, Sibley 2020]; N,N-dimethyl-4-(3-octylphenyl)-N-propylcyclohexan-1-aminium (potent and selective isoform SphK2 inhibitor) [Tangadanchu 2020]; PF-543 (potent and selective isoform SphK1 inhibitor) [Tangadanchu 2020]; SG-12 (i.e. (2S,3R)-2-amino-4-(4-octylphenyl)butane-1,3-diol, potent and selective isoform SphK2 inhibitor) [Tangadanchu 2020]; SLP-120701 (potent and selective isoform SphK2 inhibitor) [Tangadanchu 2020]; SLP7111228 (potent and selective isoform SphK1 inhibitor) [Tangadanchu 2020]; [(2R)-1-([4-[(3-cyclohexylphenoxy)methyl]phenyl]methyl)pyrrolidin-2-yl]methanol [Tangadanchu 2020, Sibley 2020]; (R)-FTY720-OMe (isoform SphK2-selective inhibitor) [Worrell 2019]; K145 (i.e. (5E)-3-(2-aminoethyl)-5-[3-(4-butoxyphenyl)propylidene]-1,3-thiazolidine-2,4-dione, isoform SphK2-selective inhibitor) [Worrell 2019]; PF-543 (isoform SphK1-selective inhibitor) [Worrell 2019]; SKI-II (i.e. 4-[[4-(4-chlorophenyl)thiazol-2-yl]amino]phenol, isoform SphK1-selective inhibitor) [Worrell 2019]; SLC5081308 (isoform SphK2-selective inhibitor) [Worrell 2019]; SLC5091592 (isoform SphK2-selective inhibitor) [Worrell 2019]; SLC5111312 [Worrell 2019]; SLP7111228 (isoform SphK1-selective inhibitor) [Worrell 2019]; (2S)-2-[3-[4-(octyloxy)-3-(trifluoromethyl)phenyl]-1,2,4-oxadiazol-5-yl]pyrrolidine-1-carboximidamide (SLM6031434, the inhibitor is 23fold selective for isoform SphK2 over SphK1 with 51% inhibition of isoform SphK2 at 0.0003 mM) [Sibley 2020]; (2S)-2-[3-[4-(octyloxy)phenyl]-1,2,4-oxadiazol-5-yl]pyrrolidine-1-carboximidamide (8% inhibition of isoform SphK2 at 0.001 mM) [Sibley 2020]; (S)-2-(3-(2-(trifluoromethyl)-4-((4-(trifluoromethyl)-benzyl)oxy)phenyl)-1,2,4-oxadiazol-5-yl)pyrrolidine-1-carboximidamide (35% inhibition of isoform SphK2 at 0.0003 mM) [Sibley 2020]; (S)-2-(3-(2-chloro-4-((4-(trifluoromethyl)benzyl)oxy)-phenyl)-1,2,4-oxadiazol-5-yl)pyrrolidine-1-carboximidamide (40% inhibition of isoform SphK2 at 0.0003 mM) [Sibley 2020]; (S)-2-(3-(3,5-dimethyl-4-((4-(trifluoromethyl)benzyl)-oxy)phenyl)-1,2,4-oxadiazol-5-yl)pyrrolidine-1-carboximidamide (23% inhibition of isoform SphK2 at 0.0003 mM) [Sibley 2020]
Inhibitors (-) in Homo sapiens: (S)-2-(3-(3-(pyridin-4-yl)-4-((4-(trifluoromethyl)-benzyl)oxy)phenyl)-1,2,4-oxadiazol-5-yl)pyrrolidine-1-carboximidamide (8% inhibition of isoform SphK2 at 0.0003 mM) [Sibley 2020]; (S)-2-(3-(3-(tert-butyl)-4-((4-(trifluoromethyl)benzyl)-oxy)phenyl)-1,2,4-oxadiazol-5-yl)pyrrolidine-1-carboximidamide (66% inhibition of isoform SphK2 at 0.0003 mM) [Sibley 2020]; (S)-2-(3-(3-(trifluoromethyl)-4-((4-(trifluoromethyl)-benzyl)oxy)phenyl)-1,2,4-oxadiazol-5-yl)pyrrolidine-1-carboximidamide (SLM6071469, the inhibitor is 73fold selective for isoform SphK2 over SphK1 with 65% inhibition of isoform SphK2 at 0.0003 mM) [Sibley 2020]; (S)-2-(3-(3-allyl-4-((4-(trifluoromethyl)benzyl)oxy)-phenyl)-1,2,4-oxadiazol-5-yl)pyrrolidine-1-carboximidamide (59% inhibition of isoform SphK2 at 0.0003 mM) [Sibley 2020]; (S)-2-(3-(3-bromo-4-((4-(trifluoromethyl)benzyl)oxy)-phenyl)-1,2,4-oxadiazol-5-yl)pyrrolidine-1-carboximidamide (24% inhibition of isoform SphK2 at 0.0003 mM) [Sibley 2020]; (S)-2-(3-(3-chloro-4-((4-(trifluoromethyl)benzyl)oxy)-phenyl)-1,2,4-oxadiazol-5-yl)pyrrolidine-1-carboximidamide (33% inhibition of isoform SphK2 at 0.0003 mM) [Sibley 2020]; (S)-2-(3-(3-cyclopropyl-4-((4-(trifluoromethyl)-benzyl)oxy)phenyl)-1,2,4-oxadiazol-5-yl)pyrrolidine-1-carboximidamide (52% inhibition of isoform SphK2 at 0.0003 mM) [Sibley 2020]; (S)-2-(3-(3-ethyl-4-((4-(trifluoromethyl)benzyl)oxy)-phenyl)-1,2,4-oxadiazol-5-yl)pyrrolidine-1-carboximidamide (42% inhibition of isoform SphK2 at 0.0003 mM) [Sibley 2020]; (S)-2-(3-(3-fluoro-4-((4-(trifluoromethyl)benzyl)oxy)-phenyl)-1,2,4-oxadiazol-5-yl)pyrrolidine-1-carboximidamide (23% inhibition of isoform SphK2 at 0.0003 mM) [Sibley 2020]; (S)-2-(3-(3-isopropyl-4-((4-(trifluoromethyl)benzyl)-oxy)phenyl)-1,2,4-oxadiazol-5-yl)pyrrolidine-1-carboximidamide (67% inhibition of isoform SphK2 at 0.0003 mM) [Sibley 2020]; (S)-2-(3-(3-methoxy-4-((4-(trifluoromethyl)benzyl)-oxy)phenyl)-1,2,4-oxadiazol-5-yl)pyrrolidine-1-carboximidamide (15% inhibition of isoform SphK2 at 0.0003 mM) [Sibley 2020]; (S)-2-(3-(3-methyl-4-((4-(trifluoromethyl)benzyl)oxy)-phenyl)-1,2,4-oxadiazol-5-yl)pyrrolidine-1-carboximidamide (3% inhibition of isoform SphK2 at 0.0003 mM) [Sibley 2020]; (S)-2-(3-(3-nitro-4-((4-(trifluoromethyl)benzyl)oxy)-phenyl)-1,2,4-oxadiazol-5-yl)pyrrolidine-1-carboximidamide (33% inhibition of isoform SphK2 at 0.0003 mM) [Sibley 2020]; (S)-2-(3-(3-propyl-4-((4-(trifluoromethyl)benzyl)oxy)-phenyl)-1,2,4-oxadiazol-5-yl)pyrrolidine-1-carboximidamide (60% inhibition of isoform SphK2 at 0.0003 mM) [Sibley 2020]
Inhibitors (-) in Homo sapiens: (S)-2-(3-(4'-fluoro-6-((4-(trifluoromethyl)benzyl)oxy)-[1,1'-biphenyl]-3-yl)-1,2,4-oxadiazol-5-yl)pyrrolidine-1-carboximidamide (31% inhibition of isoform SphK2 at 0.0003 mM) [Sibley 2020]; (S)-2-(3-(4-((4-(trifluoromethyl)benzyl)oxy)phenyl)-1,2,4-oxadiazol-5-yl)pyrrolidine-1-carboximidamide (2% inhibition of isoform SphK2 at 0.0003 mM) [Sibley 2020]; (S)-2-(3-(4?-(trifluoromethyl)-6-((4-(trifluoromethyl)-benzyl)oxy)-[1,1'-biphenyl]-3-yl)-1,2,4-oxadiazol-5-yl)-pyrrolidine-1-carboximidamide (12% inhibition of isoform SphK2 at 0.0003 mM) [Sibley 2020]; (S)-2-(3-(6-((4-(trifluoromethyl)benzyl)oxy)-[1,1'-biphenyl]-3-yl)-1,2,4-oxadiazol-5-yl)pyrrolidine-1-carboximidamide (28% inhibition of isoform SphK2 at 0.0003 mM) [Sibley 2020]; Amgen 23 [Sibley 2020]; fingolimod [Sibley 2020]; siponimod [Sibley 2020]; SLM6031434 (the inhibitor is 23fold selective for isoform SphK2 over SphK1 with 51% inhibition of isoform SphK2 at 0.0003 mM) [Sibley 2020]; SLM6071469 (i.e. (S)-2-(3-(3-(trifluoromethyl)-4-((4-(trifluoromethyl)-benzyl)oxy)phenyl)-1,2,4-oxadiazol-5-yl)pyrrolidine-1-carboximidamide. The inhibitor is 73fold selective for isoform SphK2 over SphK1 with 65% inhibition of isoform SphK2 at 0.0003 mM) [Sibley 2020]; SLP7111228 [Sibley 2020]

Enzyme: EC 2.7.1.91: sphinganine kinase.

References:
[Kono 2010] Kono, Y.; Nishiuma, T.; Okada, T.; Kobayashi, K.; Funada, Y.; Kotani, Y.; Jahangeer, S.; Nakamura, S.I.; Nishimura, Y. Sphingosine kinase 1 regulates mucin production via ERK phosphorylation (2010), Pulm. Pharmacol. Ther., 23, 36-42.
[Lim 2012] Lim, K.G.; Tonelli, F.; Berdyshev, E.; Gorshkova, I.; Leclercq, T.; Pitson, S.M.; Bittman, R.; Pyne, S.; Pyne, N.J. Inhibition kinetics and regulation of sphingosine kinase 1 expression in prostate cancer cells: functional differences between sphingosine kinase 1a and 1b (2012), Int. J. Biochem. Cell Biol., 44, 1457-1464.
[Lim 2011] Lim, K.G.; Tonelli, F.; Li, Z.; Lu, X.; Bittman, R.; Pyne, S.; Pyne, N.J. FTY720 analogues as sphingosine kinase 1 inhibitors: enzyme inhibition kinetics, allosterism, proteasomal degradation, and actin rearrangement in MCF-7 breast cancer cells (2011), J. Biol. Chem., 286, 18633-18640.
[Cho 2011] Cho, S.Y.; Lee, H.J.; Jeong, S.J.; Lee, H.J.; Kim, H.S.; Chen, C.Y.; Lee, E.O.; Kim, S.H. Sphingosine kinase 1 pathway is involved in melatonin-induced HIF-1alpha inactivation in hypoxic PC-3 prostate cancer cells (2011), J. Pineal Res., 51, 87-93.
[Gao 2012] Gao, P.; Peterson, Y.; Smith, R.; Smith, C. Characterization of isoenzyme-selective inhibitors of human sphingosine kinases (2012), PLoS ONE, 7, e44543.
[Baek 2013] Baek, D.; MacRitchie, N.; Anthony, N.; MacKay, S.; Pyne, S.; Pyne, N.; Bittman, R. Structure-activity relationships and molecular modeling of sphingosine kinase inhibitors (2013), J. Med. Chem., 56, 9310-9327.
[Patwardhan 2015] Patwardhan, N.N.; Morris, E.A.; Kharel, Y.; Raje, M.R.; Gao, M.; Tomsig, J.L.; Lynch, K.R.; Santos, W.L. Structure-activity relationship studies and in vivo activity of guanidine-based sphingosine kinase inhibitors: discovery of SphK1- and SphK2-selective inhibitors (2015), J. Med. Chem., 58, 1879-1899.
[Wang 2013] Wang, Z.; Min, X.; Xiao, S.H.; Johnstone, S.; Romanow, W.; Meininger, D.; Xu, H.; Liu, J.; Dai, J.; An, S.; Thibault, S.; Walker, N. Molecular basis of sphingosine kinase 1 substrate recognition and catalysis (2013), Structure, 21, 798-809.
[Congdon 2016] Congdon, M.D.; Kharel, Y.; Brown, A.M.; Lewis, S.N.; Bevan, D.R.; Lynch, K.R.; Santos, W.L. Structure-activity relationship studies and molecular modeling of naphthalene-based sphingosine kinase 2 inhibitors (2016), ACS Med. Chem. Lett., 7, 229-234 .
[Houck 2016] Houck, J.D.; Dawson, T.K.; Kennedy, A.J.; Kharel, Y.; Naimon, N.D.; Field, S.D.; Lynch, K.R.; Macdonald, T.L. Structural requirements and docking analysis of amidine-based sphingosine kinase 1 inhibitors containing oxadiazoles (2016), ACS Med. Chem. Lett., 7, 487-492 .
[Kashem 2016] Kashem, M.; Kennedy, C.; Fogarty, K.; Dimock, J.; Zhang, Y.; Sanville-Ross, M.; Skow, D.; Brunette, S.; Swantek, J.; Hummel, H.; Swindle, J.; Nelson, R. A high-throughput genetic complementation assay in yeast cells identified selective inhibitors of sphingosine kinase 1 not found using a cell-free enzyme assay (2016), Assay Drug Dev. Technol., 14, 39-49 .
[Vettorazzi 2020] Vettorazzi, M.; Insuasty, D.; Lima, S.; Gutierrez, L.; Nogueras, M.; Marchal, A.; Abonia, R.; Andujar, S.; Spiegel, S.; Cobo, J.; Enriz, R. Design of new quinolin-2-one-pyrimidine hybrids as sphingosine kinases inhibitors (2020), Bioorg. Chem., 94, 103414 .
[Bayraktar 2017] Bayraktar, O.; Ozkirimli, E.; Ulgen, K. Sphingosine kinase 1 (SK1) allosteric inhibitors that target the dimerization site (2017), Comput. Biol. Chem., 69, 64-76 .
[Tangadanchu 2020] Tangadanchu, V.K.R.; Jiang, H.; Yu, Y.; Graham, T.J.A.; Liu, H.; Rogers, B.E.; Gropler, R.; Perlmutter, J.; Tu, Z. Structure-activity relationship studies and bioactivity evaluation of 1,2,3-triazole containing analogues as a selective sphingosine kinase-2 inhibitors (2020), Eur. J. Med. Chem., 206, 112713 .
[Worrell 2019] Worrell, B.L.; Brown, A.M.; Santos, W.L.; Bevan, D.R. In silico characterization of structural distinctions between isoforms of human and mouse sphingosine kinases for accelerating drug discovery (2019), J. Chem. Inf. Model., 59, 2339-2351 .
[Sibley 2020] Sibley, C.D.; Morris, E.A.; Kharel, Y.; Brown, A.M.; Huang, T.; Bevan, D.R.; Lynch, K.R.; Santos, W.L. Discovery of a small side cavity in sphingosine kinase 2 that enhances inhibitor potency and selectivity (2020), J. Med. Chem., 63, 1178-1198 .